Kinase or kinase group: MAPK10 (mitogen-activated protein kinase 10)
Species: Homo sapiens
Database: Phospho.ELM

Substrates and sites (3):
- ATN1 (atrophin 1): S734
- BCL2L11 (BCL2 like 11): S58 MSCDKSTQTPSPPCQAFNHYL; PMID 12591950
- HNRNPK (heterogeneous nuclear ribonucleoprotein K): S216 IKIILDLISESPIKGRAQPYD; S353 ETWDSAIDTWSPSEWQMAYEP; PMID 11259409
